Biosynthesis of A-500359 A, A-500359 B in Streptomyces griseus

Organism: Streptomyces griseus (NCBI taxon 1911)
Biosynthetic class: NRPS, Type I
Locus: AB476988.1
Annotation: completeness unknown, quality questionable.

Compounds
A-500359 A: C24H33N5O12, 583.2126 Da; SMILES O[C@@H]1[C@H](OC)[C@@]([H])([C@H](C(N)=O)O[C@H]2OC(C(N[C@@H]3C(N[C@H](C)CCC3)=O)=O)=C[C@H](O)[C@@H]2O)O[C@H]1N(C=C4)C(NC4=O)=O; bioactivity: antibacterial
A-500359 B: C23H31N5O12, 569.1969 Da; SMILES O[C@@H]1[C@H](OC)[C@@]([H])([C@H](C(N)=O)O[C@H]2OC(C(N[C@@H]3C(NCCCC3)=O)=O)=C[C@H](O)[C@@H]2O)O[C@H]1N(C=C4)C(NC4=O)=O; bioactivity: antibacterial

Genes, in cluster order
BAI23310.1 (245 aa, + strand): putative deoxyribonuclease
BAI23311.1 (897 aa, + strand): putative endonuclease
BAI23312.1 (185 aa, - strand): putative terminal protein
BAI23313.1 (744 aa, - strand): putative telomere associated protein
BAI23314.1 (148 aa, - strand): unknown
BAI23315.1 (293 aa, - strand): putative dioxygenase. predicted role: biosynthetic, additional; domain order TauD
BAI23316.1 (302 aa, - strand): putative carbamoyl transferase. predicted role: biosynthetic, additional; domains Carbam_trans_N
BAI23317.1 (316 aa, - strand): putative 3-ketoreductase. predicted role: biosynthetic, additional
BAI23318.1 (324 aa, - strand): putative clavaminic synthase. predicted role: biosynthetic; domain order TauD
BAI23319.1 (465 aa, - strand): putative 2,3-dehydratase
BAI23320.1 (313 aa, - strand): putative 4-epimerase. predicted role: biosynthetic, additional
BAI23321.1 (383 aa, - strand): putative glycosyltransferase
BAI23322.1 (461 aa, - strand): putative serine hydroxymethyltransferase
BAI23323.1 (87 aa, + strand): putative pyrophosphatase
BAI23324.1 (759 aa, + strand): putative carbonmonoxide dehydrogenase. predicted role: biosynthetic, additional
BAI53084.1 (244 aa, + strand): putative O-methyltransferase
BAI23325.1 (168 aa, + strand): putative carbonmonoxide dehydrogenase
BAI23326.1 (289 aa, + strand): putative carbonmonoxide dehydrogenase
BAI23327.1 (606 aa, + strand): putative ABC-transporter. predicted role: transport
BAI23328.1 (649 aa, + strand): putative ABC-transporter. predicted role: transport
BAI23329.1 (334 aa, - strand): putative aminoglycoside phosphotransferase. predicted role: biosynthetic, additional; domains APH
BAI23330.1 (321 aa, - strand): putative 4,6-dehydratase. predicted role: biosynthetic, additional; domain order NAD_binding_4
BAI23331.1 (356 aa, - strand): putative thymidylyltransferase. predicted role: biosynthetic, additional; domains NTP_transf_3
BAI23332.1 (255 aa, + strand): putative methyltransferase. predicted role: biosynthetic, additional
BAI23333.1 (645 aa, + strand): putative C-methyltransferase. predicted role: biosynthetic, additional; domains PF04055
BAI23334.1 (1087 aa, + strand): putative non-ribosomal peptide synthetase. predicted role: biosynthetic; domain order Condensation_LCL - AMP-binding - PP-binding
BAI23335.1 (469 aa, + strand): putative non-ribosomal peptide synthetase. predicted role: biosynthetic, additional; domain order Condensation_LCL
BAI23336.1 (402 aa, + strand): putative beta-lactamase. predicted role: biosynthetic, additional
BAI23337.1 (145 aa, + strand): putative DNA ligase
BAI23338.1 (258 aa, + strand): putative ABC-transporter. predicted role: transport
BAI23339.1 (232 aa, + strand): putative transposase. predicted role: other
BAI23340.1 (251 aa, - strand): putative transposase. predicted role: other
BAI23341.1 (161 aa, + strand): unknown
BAI23342.1 (219 aa, - strand): putative endonuclease
BAI23343.1 (428 aa, - strand): putative transporter. predicted role: transport
BAI23344.1 (155 aa, + strand): putative transcriptional regulator. predicted role: regulatory
BAI23345.1 (132 aa, - strand): putative regulatory protein

References: PMID 19478828